Automatic matches of the figure's words to Homo sapiens gene names (unchecked): LRCH4, ODC1, SLC25A21, HOXD13, SFTPD, AMD1, EIF5A, EIF5, EIF5AL1, DOHH

Caption: L-Met, L-methionine; AdoMetSyn, S-adenosylmethionine synthetase; AdoMet, S-adenosylmethionine; AdoMetDC, S-adenosylmethionine decarboxylase; prozyme, AdoMetDC pseudoenzyme required for activity; dcAdoMet, decarboxylated S-adenosylmethionine; L-Orn, L-ornithine; ODC, ornithine decarboxylase; PUT, putrescine; SPD, spermidine; SpdSyn, spermidine synthase; TryS, trypanothione synthetase; T[SH]2, trypanothione; DHS, deoxyhypusine synthase composed of two inactive paralogs in the trpanosomatids DHSc and DHSp; DOHH, deoxyhypusine hydroxylase; eIF5A, eukaryotic initiation factor 5A; dh-eIF5A, deoxyhypusine eIF5A; GSH, glutathione.
Paper: A dual regulatory circuit consisting of S-adenosylmethionine decarboxylase protein and its reaction product controls expression of the paralogous activator prozyme in Trypanosoma brucei. Manish M. Patel, et al. PLoS Pathog. 2018 Oct;14(10):e1007404. PMC6221367, F1
Pathway figure: A dual regulatory circuit consisting of S-adenosylmethionine decarboxylase protein and its reaction product controls expression of the paralogous activator prozyme in Trypanosoma brucei
